Curated chemical-gene interactions, Comparative Toxicogenomics Database (part 13 of 50)
Organism: Mus musculus

- [Ethanol co-treated with the compound] results in increased expression of IL10 protein (PMID 37860953)
- Ethylene Chlorohydrin promotes the reaction [the compound results in increased expression of IL10 mRNA] (PMID 26962056, 31499194)
- Flurbiprofen analog inhibits the reaction [the compound results in increased secretion of IL10 protein] (PMID 10903797)
- Gentamicins promotes the reaction [the compound results in increased expression of IL10 mRNA] (PMID 17442725)
- goniothalamin inhibits the reaction [the compound results in increased expression of IL10 protein] (PMID 37477137)
- Hydrogen Peroxide inhibits the reaction [N-bromotaurine inhibits the reaction [the compound results in increased secretion of IL10 protein]] (PMID 15723204)
- hydroquinone inhibits the reaction [the compound results in increased expression of IL10 mRNA] (PMID 17464197)
- IL10 promotes the reaction [the compound results in increased expression of NOS2 mRNA] (PMID 22024136)
- IL10 protein affects the reaction [[Resveratrol co-treated with the compound] results in increased expression of SOCS3 protein] (PMID 25576658)
- IL10 protein affects the reaction [Resveratrol inhibits the reaction [the compound results in increased expression of IL1B mRNA]] (PMID 25576658)
- IL10 protein affects the reaction [Resveratrol inhibits the reaction [the compound results in increased expression of IL6 mRNA]] (PMID 25576658)
- IL10 protein affects the reaction [Resveratrol inhibits the reaction [the compound results in increased expression of TNF mRNA]] (PMID 25576658)
- IL10 protein affects the reaction [Resveratrol promotes the reaction [the compound results in increased phosphorylation of JAK1 protein]] (PMID 25576658)
- IL10 protein affects the reaction [Resveratrol promotes the reaction [the compound results in increased phosphorylation of STAT3 protein]] (PMID 25576658)
- [IL10 protein co-treated with Dexamethasone] inhibits the reaction [the compound results in decreased expression of TNFRSF1B protein] (PMID 37177863)
- [IL10 protein co-treated with Dexamethasone] inhibits the reaction [the compound results in increased expression of MAPK9 protein] (PMID 37177863)
- [IL10 protein co-treated with Dexamethasone] inhibits the reaction [the compound results in increased expression of MMP2 protein] (PMID 37177863)
- [IL10 protein co-treated with Dexamethasone] inhibits the reaction [the compound results in increased expression of TLR4 protein] (PMID 37177863)
- [IL10 protein co-treated with Dexamethasone] inhibits the reaction [the compound results in increased expression of TNFRSF1A protein] (PMID 37177863)
- [IL10 protein co-treated with Dexamethasone] inhibits the reaction [the compound results in increased expression of TNFSF11 protein] (PMID 37177863)
- IL10 protein inhibits the reaction [the compound results in decreased expression of TNFRSF1B protein] (PMID 37177863)
- IL10 protein inhibits the reaction [the compound results in increased activity of and results in increased localization of NFKB1 protein] (PMID 10814840)
- IL10 protein inhibits the reaction [the compound results in increased activity of and results in increased localization of RELA protein] (PMID 10814840)
- IL10 protein inhibits the reaction [[the compound results in increased activity of NFKB1 protein] which results in increased expression of IL6 protein] (PMID 10814840)
- IL10 protein inhibits the reaction [[the compound results in increased activity of RELA protein] which results in increased expression of IL6 protein] (PMID 10814840)
- IL10 protein inhibits the reaction [the compound results in increased degradation of NFKBIA protein] (PMID 11350798)
- IL10 protein inhibits the reaction [the compound results in increased expression of IL6 protein] (PMID 10814840)
- IL10 protein inhibits the reaction [the compound results in increased expression of MAPK9 protein] (PMID 37177863)
- IL10 protein inhibits the reaction [the compound results in increased expression of MMP2 protein] (PMID 37177863)
- IL10 protein inhibits the reaction [the compound results in increased expression of TLR4 protein] (PMID 37177863)
- IL10 protein inhibits the reaction [the compound results in increased expression of TNFRSF1A protein] (PMID 37177863)
- IL10 protein inhibits the reaction [the compound results in increased expression of TNFSF11 protein] (PMID 37177863)
- IL10 protein inhibits the reaction [the compound results in increased secretion of IL12B protein] (PMID 15821753)
- IL10 protein inhibits the reaction [[Silicon Dioxide co-treated with the compound] results in increased secretion of IL1B protein] (PMID 22273745)
- IL10 protein inhibits the reaction [[Silicon Dioxide co-treated with the compound] results in increased secretion of IL6 protein] (PMID 22273745)
- IL10 protein promotes the reaction [the compound results in increased expression of SOCS3 mRNA] (PMID 22024136)
- IL10 protein promotes the reaction [[Silicon Dioxide co-treated with the compound] results in increased secretion of IL10 protein] (PMID 22273745)
- IL6 protein affects the reaction [the compound results in increased secretion of IL10 protein] (PMID 15804595)
- indirubin-3'-monoxime promotes the reaction [the compound results in increased secretion of IL10 protein] (PMID 21948866)
- Indirubin E804 inhibits the reaction [the compound results in increased expression of IL10 mRNA] (PMID 23107598)
- Indirubin E804 inhibits the reaction [the compound results in increased secretion of IL10 protein] (PMID 23107598)
- indole-3-carbinol promotes the reaction [the compound results in increased secretion of IL10 protein] (PMID 21948866)
- Isoproterenol promotes the reaction [the compound results in increased expression of IL10 protein] (PMID 9038718)
- Ketoprofen analog inhibits the reaction [the compound results in increased secretion of IL10 protein] (PMID 10903797)
- Leukotriene B4 promotes the reaction [the compound results in increased secretion of IL10 protein] (PMID 16313356)
- liensinine inhibits the reaction [the compound results in decreased expression of IL10 mRNA] (PMID 38692452)
- the compound affects the reaction [Dextran Sulfate results in increased expression of IL10 mRNA] (PMID 21359540)
- [the compound binds to and results in increased activity of TLR4 protein] which results in increased secretion of IL10 protein (PMID 21097750)
- [the compound co-treated with CGP 57380] results in increased expression of IL10 protein (PMID 18032482)
- [the compound co-treated with Galactosamine] results in increased expression of IL10 protein (PMID 15486963)
- [the compound co-treated with IL10 protein] affects the activity of MPO protein (PMID 37177863)
- [the compound co-treated with indirubin-3'-monoxime] results in increased secretion of IL10 protein (PMID 21948866)
- [the compound co-treated with indole-3-carbinol] results in decreased expression of IL10 mRNA (PMID 21948866)
- [the compound co-treated with indole-3-carbinol] results in increased secretion of IL10 protein (PMID 21948866)
- [the compound co-treated with methyldithiocarbamate] results in increased expression of IL10 mRNA (PMID 24056979)
- [the compound co-treated with methyldithiocarbamate] results in increased secretion of IL10 protein (PMID 24056979)
- [the compound co-treated with Zymosan] results in increased expression of IL10 mRNA (PMID 15213630)
- the compound results in increased expression of and results in increased secretion of IL10 protein (PMID 21383241, 26824325, 26918785)
- Luteolin inhibits the reaction [the compound results in increased secretion of IL10 protein] (PMID 16934226)
- malvidin inhibits the reaction [the compound results in decreased expression of IL10 mRNA] (PMID 38135199)
- MAPKAPK2 protein affects the reaction [the compound results in increased expression of IL10 mRNA] (PMID 21586572)
- MAPKAPK3 protein affects the reaction [the compound results in increased expression of IL10 mRNA] (PMID 21586572)
- [methyldithiocarbamate binds to Copper] promotes the reaction [the compound results in increased secretion of IL10 protein] (PMID 16321413)
- methyldithiocarbamate promotes the reaction [the compound results in increased expression of IL10 mRNA] (PMID 15933225)
- methyldithiocarbamate promotes the reaction [the compound results in increased expression of IL10 protein] (PMID 15933225)
- methyldithiocarbamate promotes the reaction [the compound results in increased secretion of IL10 protein] (PMID 16321413, 19339665)
- [Methylene Chloride co-treated with Biliverdine] inhibits the reaction [[the compound co-treated with Galactosamine] results in increased expression of IL10 protein] (PMID 15486963)
- methyl isothiocyanate promotes the reaction [the compound results in increased expression of IL10 mRNA] (PMID 15933225)
- methyl isothiocyanate promotes the reaction [the compound results in increased expression of IL10 protein] (PMID 15933225)
- Minocycline promotes the reaction [the compound results in increased expression of IL10 mRNA] (PMID 22024136)
- [Monocrotaline co-treated with the compound] results in increased secretion of IL10 protein (PMID 21327618)
- MST1R gene mutant form inhibits the reaction [the compound results in increased expression of IL10 mRNA] (PMID 20453108)
- N-(4-O-glycerol-3-methoxybenzyl)nonivamide promotes the reaction [the compound results in increased expression of IL10 protein] (PMID 17855475)
- [Nadolol co-treated with Mifepristone] promotes the reaction [methyldithiocarbamate promotes the reaction [the compound results in increased secretion of IL10 protein]] (PMID 16321413)
- N-bromotaurine inhibits the reaction [the compound results in increased secretion of IL10 protein] (PMID 15723204)
- N-chlorotaurine inhibits the reaction [the compound results in increased secretion of IL10 protein] (PMID 15723204)
- notoginsenoside R1 promotes the reaction [the compound results in increased expression of IL10 protein] (PMID 23170834)
- nuciferine promotes the reaction [the compound results in increased expression of IL10 mRNA] (PMID 29311940)
- nuciferine promotes the reaction [the compound results in increased secretion of IL10 protein] (PMID 29311940)
- Particulate Matter inhibits the reaction [the compound results in increased expression of IL10 protein] (PMID 15004186)
- phenethyl isothiocyanate inhibits the reaction [the compound results in increased expression of IL10 mRNA] (PMID 20423518)
- [procyanidin B3 co-treated with Eicosapentaenoic Acid] inhibits the reaction [the compound results in increased expression of IL10 mRNA] (PMID 22169119)
- [protosappanin A co-treated with MYH6 protein modified form co-treated with the compound] affects the secretion of IL10 protein (PMID 31078745)
- Quercetin promotes the reaction [the compound results in increased expression of IL10 mRNA] (PMID 24465016)
- Resveratrol promotes the reaction [the compound results in increased expression of IL10 mRNA] (PMID 25576658)
- Resveratrol promotes the reaction [the compound results in increased secretion of IL10 protein] (PMID 25576658)
- RHBDF2 affects the reaction [4-hydroxyisoleucine inhibits the reaction [the compound results in decreased secretion of IL10 protein]] (PMID 33298044)
- rhein inhibits the reaction [the compound results in increased expression of IL10 protein] (PMID 26784856)
- SB 203580 inhibits the reaction [the compound results in increased expression of IL10 mRNA] (PMID 21586572)
- [Silicon Dioxide co-treated with the compound] results in increased secretion of IL10 protein (PMID 22273745)
- Simvastatin promotes the reaction [the compound results in increased expression of IL10 protein] (PMID 21925249)
- Sirolimus inhibits the reaction [Ethylene Chlorohydrin promotes the reaction [the compound results in increased expression of IL10 mRNA]] (PMID 31499194)
- SR 144528 inhibits the reaction [1,1-dimethylbutyl-1-deoxy-Delta(9)-THC promotes the reaction [the compound results in increased secretion of IL10 protein]] (PMID 15821753)
- Tetrachlorodibenzodioxin inhibits the reaction [[the compound binds to and results in increased activity of TLR4 protein] which results in increased secretion of IL10 protein] (PMID 21097750)
- Tetrachlorodibenzodioxin promotes the reaction [the compound results in increased expression of IL10 mRNA] (PMID 23999131)
- TLR4 protein affects the reaction [IL10 protein inhibits the reaction [the compound results in decreased expression of TNFRSF1B protein]] (PMID 37177863)
- TLR4 protein affects the reaction [[the compound co-treated with IL10 protein] affects the activity of MPO protein] (PMID 37177863)
- TLR4 protein affects the reaction [the compound results in increased expression of IL10 protein] (PMID 37177863)
- TLR4 protein affects the reaction [TNFRSF1A protein affects the reaction [[the compound co-treated with IL10 protein] affects the activity of MPO protein]] (PMID 37177863)
- TLR4 protein affects the reaction [TNFRSF1A protein affects the reaction [the compound results in increased expression of IL10 protein]] (PMID 37177863)
- [TLR4 protein co-treated with TNFRSF1A protein] affects the reaction [IL10 protein inhibits the reaction [the compound results in increased expression of MAPK9 protein]] (PMID 37177863)
- [TLR4 protein co-treated with TNFRSF1A protein] affects the reaction [IL10 protein inhibits the reaction [the compound results in increased expression of MMP2 protein]] (PMID 37177863)
- [TLR4 protein co-treated with TNFRSF1A protein] affects the reaction [IL10 protein inhibits the reaction [the compound results in increased expression of TNFSF11 protein]] (PMID 37177863)
- [TLR4 protein co-treated with TNFRSF1A protein] affects the reaction [[the compound co-treated with IL10 protein] affects the activity of MPO protein] (PMID 37177863)
- [TLR4 protein co-treated with TNFRSF1A protein] affects the reaction [the compound results in increased expression of IL10 protein] (PMID 37177863)
- TNFRSF1A protein affects the reaction [IL10 protein inhibits the reaction [the compound results in decreased expression of TNFRSF1B protein]] (PMID 37177863)
- TNFRSF1A protein affects the reaction [[the compound co-treated with IL10 protein] affects the activity of MPO protein] (PMID 37177863)
- TNFRSF1A protein affects the reaction [the compound results in increased expression of IL10 protein] (PMID 37177863)
- TNFRSF1A protein affects the reaction [TLR4 protein affects the reaction [[the compound co-treated with IL10 protein] affects the activity of MPO protein]] (PMID 37177863)
- TNFRSF1A protein affects the reaction [TLR4 protein affects the reaction [the compound results in increased expression of IL10 protein]] (PMID 37177863)
- tofacitinib inhibits the reaction [the compound results in increased expression of and results in increased secretion of IL10 protein] (PMID 21383241)
- Vehicle Emissions inhibits the reaction [the compound results in increased expression of IL10 protein] (PMID 15004186)
- Vinyl Chloride metabolite promotes the reaction [the compound results in increased expression of IL10 mRNA] (PMID 26962056)
- Clopidogrel inhibits the reaction [the compound results in increased expression of IL10RA mRNA] (PMID 19172522)
- (+)-JQ1 compound inhibits the reaction [the compound results in increased expression of IL10RA mRNA] (PMID 26582142)
- baicalein inhibits the reaction [the compound results in increased expression of IL12 mRNA] (PMID 38664950)
- 2,3-bis(4-hydroxyphenyl)-propionitrile inhibits the reaction [the compound results in increased expression of IL12A protein] (PMID 30017638)
- 4,4',4''-(4-propyl-((1)H)-pyrazole-1,3,5-triyl) tris-phenol promotes the reaction [the compound results in increased expression of IL12A protein] (PMID 30017638)
- 4-cresol sulfate inhibits the reaction [the compound results in increased expression of IL12A protein] (PMID 26784855)
- Adenylate Cyclase Toxin inhibits the reaction [the compound results in increased expression of [IL12A protein binds to IL12B protein]] (PMID 14977963)
- benzyloxycarbonyl-isoleucyl-glutamyl(O-tert-butyl)-alanyl-leucinal inhibits the reaction [the compound results in increased expression of IL12A mRNA] (PMID 11006016)
- chlorophyllin inhibits the reaction [the compound results in increased expression of IL12A mRNA] (PMID 16275627)
- cobaltiprotoporphyrin inhibits the reaction [the compound results in increased expression of IL12A mRNA] (PMID 33049506)
- daidzein inhibits the reaction [the compound results in increased expression of IL12A mRNA] (PMID 21945492)
- DCB-SLE1 inhibits the reaction [the compound results in increased secretion of [IL12A protein binds to IL12B protein]] (PMID 21677146)
- Dexamethasone inhibits the reaction [the compound results in increased expression of IL12A mRNA] (PMID 22185406)
- Ethanol inhibits the reaction [the compound results in increased expression of [IL12A protein binds to IL12B protein]] (PMID 10798593)
- [Glycyrrhizic Acid co-treated with the compound] results in increased expression of IL12A mRNA (PMID 11412311)
- [Glycyrrhizic Acid co-treated with the compound] results in increased expression of [IL12A protein binds to IL12B protein] (PMID 11412311)
- IRF1 protein affects the reaction [the compound results in increased expression of IL12A mRNA] (PMID 10415056)
- IRF1 protein affects the reaction [the compound results in increased secretion of [IL12A protein binds to IL12B protein]] (PMID 10415056)
- IRF2 protein affects the reaction [the compound results in increased secretion of [IL12A protein binds to IL12B protein]] (PMID 10415056)
- ITGAM protein affects the reaction [the compound results in increased expression of IL12A mRNA] (PMID 11123339)
- ITGAM protein affects the reaction [the compound results in increased secretion of [IL12A protein binds to IL12B protein]] (PMID 11123339)
- [the compound binds to and results in increased activity of TLR4 protein] results in increased secretion of [IL12A protein binds to IL12B protein] (PMID 21097750)
- the compound results in increased expression of and results in increased secretion of IL12A protein (PMID 14996416)
- the compound results in increased expression of [IL12A protein binds to IL12B protein] (PMID 10798593, 19020770, 19805405)
- the compound results in increased secretion of [IL12A protein binds to IL12B protein] (PMID 10415056, 11123339, 21677146)
- methyldithiocarbamate inhibits the reaction [the compound results in increased expression of IL12A mRNA] (PMID 15933225)
- methyl isothiocyanate inhibits the reaction [the compound results in increased expression of IL12A mRNA] (PMID 15933225)
- Particulate Matter inhibits the reaction [the compound results in increased expression of [IL12A protein binds to IL12B protein]] (PMID 19805405)
- [resiquimod co-treated with the compound] results in increased secretion of [IL12A protein binds to IL12B protein] (PMID 15851485)
- Resveratrol inhibits the reaction [the compound results in increased expression of and results in increased secretion of IL12A protein] (PMID 14996416)
- SB 203580 inhibits the reaction [the compound results in increased expression of IL12A mRNA] (PMID 11006016)
- Tetrachlorodibenzodioxin inhibits the reaction [[the compound binds to and results in increased activity of TLR4 protein] results in increased secretion of [IL12A protein binds to IL12B protein]] (PMID 21097750)
- TLR4 protein affects the reaction [the compound results in increased expression of IL12A mRNA] (PMID 11123339)
- Vehicle Emissions inhibits the reaction [the compound results in increased expression of [IL12A protein binds to IL12B protein]] (PMID 19805405)
- 1,1-dimethylbutyl-1-deoxy-Delta(9)-THC inhibits the reaction [the compound results in increased secretion of IL12B protein] (PMID 15821753)
- 2-(2-(4-heptylphenyl)ethyl)-6-hydroxy-benzoic acid inhibits the reaction [the compound results in increased expression of IL12B mRNA] (PMID 28323055)
- 2-(2-amino-3-methoxyphenyl)-4H-1-benzopyran-4-one promotes the reaction [the compound results in increased secretion of IL12B protein] (PMID 15821753)
- 2-chloro-4'-methoxychalcone inhibits the reaction [the compound results in increased expression of IL12B mRNA] (PMID 21988173)
- 2'-hydroxyflavanone inhibits the reaction [the compound results in increased secretion of IL12B protein] (PMID 32800949)
- 3-(4-methylphenylsulfonyl)-2-propenenitrile inhibits the reaction [the compound results in increased secretion of IL12B protein] (PMID 15778123)
- 4-(4-fluorophenyl)-2-(4-hydroxyphenyl)-5-(4-pyridyl)imidazole promotes the reaction [the compound results in increased expression of IL12B mRNA] (PMID 16880258)
- 4-cresol sulfate inhibits the reaction [the compound results in increased expression of IL12B protein] (PMID 26784855)
- 5,8,11,14-Eicosatetraynoic Acid inhibits the reaction [the compound results in increased secretion of IL12B protein] (PMID 16313356)
- 8-hydroxyeicosatetraenoic acid inhibits the reaction [the compound results in increased secretion of IL12B protein] (PMID 16313356)
- Acetylmuramyl-Alanyl-Isoglutamine promotes the reaction [the compound results in increased expression of IL12B protein] (PMID 19897531)
- Adenosine inhibits the reaction [the compound results in increased secretion of IL12B protein] (PMID 11023991)
- [aflatoxin B2 co-treated with Aflatoxin B1] inhibits the reaction [the compound results in increased secretion of IL12B protein] (PMID 22445859)
- aflatoxin B2 inhibits the reaction [the compound results in increased secretion of IL12B protein] (PMID 22445859)
- [aflatoxin G1 co-treated with Aflatoxin B1] inhibits the reaction [the compound results in increased secretion of IL12B protein] (PMID 22445859)
- [aflatoxin G1 co-treated with aflatoxin B2] inhibits the reaction [the compound results in increased secretion of IL12B protein] (PMID 22445859)
- Alitretinoin inhibits the reaction [the compound results in increased secretion of IL12B protein] (PMID 16303184)
- allylpyrocatechol inhibits the reaction [the compound results in increased expression of IL12B mRNA] (PMID 18602073)
- alternaramide inhibits the reaction [the compound results in increased expression of IL12B mRNA] (PMID 26620692)
- anandamide inhibits the reaction [the compound results in increased secretion of IL12B protein] (PMID 15748152)
- Benzene metabolite inhibits the reaction [the compound results in increased expression of IL12B mRNA] (PMID 15894107)
- [Benzo(a)pyrene co-treated with the compound] results in increased expression of IL12B mRNA (PMID 17275222)
- benzyloxycarbonyl-isoleucyl-glutamyl(O-tert-butyl)-alanyl-leucinal inhibits the reaction [the compound results in increased expression of IL12B mRNA] (PMID 11006016)
- bisindolylmaleimide I inhibits the reaction [the compound results in increased secretion of IL12B protein] (PMID 16330529)
- Buthionine Sulfoximine inhibits the reaction [the compound results in increased expression of IL12B protein] (PMID 12688424)
- Buthionine Sulfoximine inhibits the reaction [methyldithiocarbamate inhibits the reaction [the compound results in increased secretion of IL12B protein]] (PMID 19339665)
- Carmustine promotes the reaction [the compound results in increased expression of IL12B protein] (PMID 12688424)
- chlorophyllin inhibits the reaction [the compound results in increased expression of IL12B mRNA] (PMID 16275627)
- Cholera Toxin inhibits the reaction [the compound results in increased expression of IL12B protein] (PMID 9927516)
- ciprofibrate inhibits the reaction [the compound results in increased secretion of IL12B protein] (PMID 15968640)
- coagulin-L inhibits the reaction [the compound results in increased expression of IL12B protein] (PMID 27568862)
- cobaltiprotoporphyrin inhibits the reaction [the compound results in increased expression of IL12B mRNA] (PMID 33049506)
- Colforsin inhibits the reaction [oxophenylarsine promotes the reaction [the compound results in increased expression of IL12B protein]] (PMID 20512473)
- daidzein inhibits the reaction [the compound results in increased expression of IL12B mRNA] (PMID 21945492)
- daidzein inhibits the reaction [the compound results in increased expression of IL12B protein] (PMID 21945492)
- Dexamethasone inhibits the reaction [the compound results in increased expression of IL12B mRNA] (PMID 16880258)
- Dexamethasone inhibits the reaction [the compound results in increased expression of IL12B protein] (PMID 27568862)
- [Eicosapentaenoic Acid co-treated with the compound] results in increased expression of IL12B mRNA (PMID 22169119)
- Eicosapentaenoic Acid inhibits the reaction [the compound results in increased expression of IL12B mRNA] (PMID 22169119)
- Ethanol inhibits the reaction [the compound results in increased expression of IL12B mRNA] (PMID 10798593)
- Ethanol inhibits the reaction [the compound results in increased expression of IL12B protein] (PMID 10798593)
- Fenofibrate inhibits the reaction [the compound results in increased secretion of IL12B protein] (PMID 15968640)
- Gemfibrozil inhibits the reaction [the compound results in increased secretion of IL12B protein] (PMID 15968640)
- Glyburide inhibits the reaction [the compound results in increased expression of IL12B protein] (PMID 11907163)
- [Glycyrrhizic Acid co-treated with the compound] results in increased expression of IL12B mRNA (PMID 11412311)
- [Glycyrrhizic Acid co-treated with the compound] results in increased expression of IL12B protein (PMID 11412311)
- Hydrogen Peroxide inhibits the reaction [N-bromotaurine inhibits the reaction [the compound results in increased secretion of IL12B protein]] (PMID 15723204)
- hydroquinone inhibits the reaction [the compound results in increased expression of IL12B mRNA] (PMID 15894107, 17464197)
- IL6 protein affects the reaction [the compound results in increased secretion of IL12B protein] (PMID 15804595)
- IRF1 protein affects the reaction [the compound results in increased expression of IL12B mRNA] (PMID 10415056)
- IRF1 protein affects the reaction [the compound results in increased secretion of IL12B protein] (PMID 10415056)
- IRF2 protein affects the reaction [the compound results in increased expression of IL12B mRNA] (PMID 10415056)
- IRF2 protein affects the reaction [the compound results in increased secretion of IL12B protein] (PMID 10415056)
- juzentaihoto promotes the reaction [the compound results in increased secretion of IL12B protein] (PMID 15778123)
- Leukotriene B4 inhibits the reaction [the compound results in increased secretion of IL12B protein] (PMID 16313356)
- lipoarabinomannan inhibits the reaction [the compound results in increased expression of IL12B protein] (PMID 16263713)
- [the compound co-treated with deoxynivalenol] results in increased expression of IL12B protein (PMID 28935500)
- [the compound co-treated with IL4 protein] results in increased expression of IL12B mRNA (PMID 21977998)
- [the compound co-treated with ochratoxin A] results in increased expression of IL12B protein (PMID 28935500)
- [the compound co-treated with Zymosan] results in increased expression of IL12B mRNA (PMID 15213630)
- Lithium inhibits the reaction [the compound results in increased expression of IL12B mRNA] (PMID 19159680)
- Luteolin inhibits the reaction [the compound results in increased expression of IL12B mRNA] (PMID 19426678)
- methyldithiocarbamate inhibits the reaction [the compound results in increased expression of IL12B mRNA] (PMID 15933225, 24056979)
- methyldithiocarbamate inhibits the reaction [the compound results in increased expression of IL12B protein] (PMID 15933225)
- methyldithiocarbamate inhibits the reaction [the compound results in increased secretion of IL12B protein] (PMID 16321413, 19339665, 24056979)
- methyl isothiocyanate inhibits the reaction [the compound results in increased expression of IL12B mRNA] (PMID 15933225)
- [Nadolol co-treated with Mifepristone] inhibits the reaction [methyldithiocarbamate inhibits the reaction [the compound results in increased secretion of IL12B protein]] (PMID 16321413)
- N-bromotaurine inhibits the reaction [the compound results in increased secretion of IL12B protein] (PMID 15723204)
- N-chlorotaurine inhibits the reaction [the compound results in increased secretion of IL12B protein] (PMID 15723204)
- [OMDM-1 cpd co-treated with anandamide] inhibits the reaction [the compound results in increased secretion of IL12B protein] (PMID 15748152)
- OMDM-1 cpd inhibits the reaction [the compound results in increased secretion of IL12B protein] (PMID 15748152)
- oxophenylarsine promotes the reaction [the compound results in increased expression of IL12B mRNA] (PMID 20512473)
- oxophenylarsine promotes the reaction [the compound results in increased expression of IL12B protein] (PMID 20512473)
- [Ozone co-treated with the compound] results in increased expression of IL12B protein (PMID 18929643)
- pirinixic acid inhibits the reaction [the compound results in increased secretion of IL12B protein] (PMID 15968640)
- Plant Extracts inhibits the reaction [the compound results in increased expression of IL12B mRNA] (PMID 21989142)
- Polymyxin B inhibits the reaction [the compound results in increased secretion of IL12B protein] (PMID 9278343)
- PRKCD protein inhibits the reaction [the compound results in increased secretion of IL12B protein] (PMID 16330529)
- PRKCE protein promotes the reaction [the compound results in increased secretion of IL12B protein] (PMID 16330529)
- procyanidin B3 inhibits the reaction [the compound results in increased expression of IL12B mRNA] (PMID 22169119)

Compound: Lipopolysaccharides (MeSH D008070)
